Mannoheptulose
Mus musculus, Comparative Toxicogenomics Database, MeSH D008356

Mannoheptulose results in decreased activity of protein:
- Gck (PMID 31974165)

Effects on cell and tissue processes:
- Mannoheptulose inhibits the reaction [Metformin results in increased glucose 6-phosphate metabolic process], in Liver, Hepatocytes, Cells, Cultured (PMID 31974165)
- Mannoheptulose inhibits the reaction [[Metformin results in increased glucose 6-phosphate metabolic process] which results in increased abundance of Glucose-6-Phosphate], in Liver, Hepatocytes, Cells, Cultured (PMID 31974165)
- Mannoheptulose inhibits the reaction [Metformin results in increased glyceraldehyde-3-phosphate metabolic process], in Liver, Hepatocytes, Cells, Cultured (PMID 31974165)
- Mannoheptulose inhibits the reaction [[Metformin results in increased glyceraldehyde-3-phosphate metabolic process] which results in increased abundance of Glyceraldehyde 3-Phosphate metabolite], in Liver, Hepatocytes, Cells, Cultured (PMID 31974165)
- Mannoheptulose inhibits the reaction [Metformin results in increased glycolytic process through fructose-6-phosphate], in Liver, Hepatocytes, Cells, Cultured (PMID 31974165)
- Mannoheptulose inhibits the reaction [Metformin results in increased glycolytic process through glucose-6-phosphate], in Liver, Hepatocytes, Cells, Cultured (PMID 31974165)
